MNXR131920: reaction in the MetaNetX namespace

Reaction: adenosine 5'-phosphosulfate + 2 L-1,4-dithiothreitol = (4R,5R)-1,2-dithiane-4,5-diol + sulfite + AMP
Not balanced or not checked.
Compounds:
- adenosine 5'-phosphosulfate (MNXM1103086; chebi:58243), C10H12N5O10PS, charge -2, SMILES NC1=NC=NC2=C1N=CN2[C@@H]1O[C@H](COP(=O)([O-])OS(=O)(=O)[O-])[C@@H](O)[C@H]1O
- L-1,4-dithiothreitol (MNXM735884; chebi:42106), C4H10O2S2, charge 0, SMILES O[C@@H](CS)[C@@H](O)CS
- (4R,5R)-1,2-dithiane-4,5-diol (MNXM1105777; chebi:42147), C4H8O2S2, charge 0, SMILES O[C@H]1CSSC[C@@H]1O
- sulfite (MNXM726339; chebi:17359), O3S, charge -2, SMILES O=S([O-])[O-]
- AMP (MNXM728294; chebi:456215), C10H12N5O7P, charge -2, SMILES NC1=NC=NC2=C1N=CN2[C@@H]1O[C@H](COP(=O)([O-])[O-])[C@@H](O)[C@H]1O
EC numbers: 2.8.2

The same reaction in each source database:
- SABIO-RK 13293: Adenylylsulfate + 2 1,4-Dithiothreitol = AMP + Oxidized dithiothreitol + Sulfite
